Relations of Homo sapiens ANKRD16 in Comparative Toxicogenomics Database, through Pathway Commons
Gene-to-gene relations here were derived automatically, often by joining two papers through a shared chemical. They need not mean that one gene acts on the other.

ANKRD16 is affected by CGP 52608 [PMID 28238834]; aflatoxin B1 [PMID 27153756, 30157460]; all-trans-retinoic acid [PMID 33167477]; carbamazepine [PMID 25979313]; copper(II) sulfate [PMID 19549813]; crocidolite asbestos [PMID 29523930]; cyclosporin A [PMID 25562108]; ethyl methanesulfonate [PMID 23649840]; genistein [PMID 18847459]; hydrogen peroxide [PMID 20044591]; lead(0) [PMID 19921347]; leflunomide [PMID 28988120]; methotrexate [PMID 24449571]; paracetamol [PMID 22230336]; quercetin [PMID 21632981]; valproic acid [PMID 25979313, 29154799].
ANKRD16 is in a complex with RORA.